nostoxanthin biosynthesis

Organisms with evidence: Brevundimonas sp. NBRC 101024, Brevundimonas vesicularis, Sphingomonas elodea, Streptomyces peucetius
Source: MetaCyc

Identifier: PWY-7175
Pathway class: C40 Carotenoid Biosynthesis
Linked pathways: zeaxanthin -> zeaxanthin biosynthesis
Expected taxonomic range: Bacteria

Reactions in order:
1. zeaxanthin + oxygen + NADH + H+ => caloxanthin + H2O + NAD+ (EC 1.14.13.-; RXN-14016)
   enzyme: zeaxanthin 2-hydroxylase [Brevundimonas sp. SD212], encoded by crtG (Q4W8A9)
   enzyme: zeaxanthin 2-hydroxylase [Brevundimonas vesicularis], encoded by crtG (Q0H2D8)
   enzyme: zeaxanthin 2-β-hydroxylase [Sphingomonas elodea], encoded by crtG (G5CN54)
   enzyme: zeaxanthin 2-hydroxylase [Streptomyces peucetius], encoded by dpsF (Q54811)
2. caloxanthin + oxygen + NADH + H+ => nostoxanthin + H2O + NAD+ (RXN-14017)
   enzyme: caloxanthin 2'-hydroxylase [Brevundimonas vesicularis], encoded by crtG (Q0H2D8)
   enzyme: caloxanthin 2'-hydroxylase [Brevundimonas sp. SD212], encoded by crtG (Q4W8A9)
   enzyme: caloxanthin 2'-β-hydroxylase [Sphingomonas elodea], encoded by crtG (G5CN54)

Genes (2): crtG, dpsF
